cholesteryl (5Z,8Z,11Z,14Z)-eicosatetraenoate (cpd41124) in ModelSEED biochemistry

formula C47H76O2, charge 0; SMILES CCCCC/C=C\C/C=C\C/C=C\C/C=C\CCCC(=O)O[C@H]1CC[C@@]2(C)C(=CC[C@H]3[C@@H]4CC[C@H]([C@H](C)CCCC(C)C)[C@@]4(C)CC[C@@H]32)C1; InChIKey IMXSFYNMSOULQS-BEDFLICRSA-N

Synonyms: (3beta)-cholest-5-en-3-yl (5Z,8Z,11Z,14Z)-icosa-5,8,11,14-tetraenoate; 20:4 Cholesteryl ester; CE(20:4(5Z,8Z,11Z,14Z)); CE(20:4); cholest-5-en-3beta-yl (5Z,8Z,11Z,14Z-eicosatetraenoate); cholest-5-en-3beta-yl (5Z,8Z,11Z,14Z-icosatetraenoate); cholesterol arachidonate; cholesteryl arachidonate

MetaCyc CPD-21830; ChEBI 82751

Formed in:
- Cholesterol + Arachidonyl-CoA <=> CoA + cholesteryl (5Z,8Z,11Z,14Z)-eicosatetraenoate (rxn51610)
- Cholesterol + 1-hexadecanoyl-2-(5Z,8Z,11Z,14Z-eicosatetraenoyl)-sn-glycero-3-phosphocholine <=> 1-Palmitoylglycerophosphocholine + cholesteryl (5Z,8Z,11Z,14Z)-eicosatetraenoate (rxn53501)